S-adenosyl-L-methionine biosynthesis in Litchi chinensis (Lychee)

Class: Amino-acid biosynthesis

Sub-pathway: S-adenosyl-L-methionine from L-methionine
Step 1 of 1: S-adenosylmethionine synthase, gene SAMS, UniProt Q84MM2, EC 2.5.1.6
  L-methionine + ATP + H2O = S-adenosyl-L-methionine + phosphate + diphosphate [RHEA:21080]
  Cofactors: Mn(2+), Mg(2+), Co(2+), K(+)
  Location: Cytoplasm
  Evidence for the pathway: by similarity
